# linker for activation of T-cells family member 2
KEGG ortholog K26356
Symbol: LAT2, LAB

Pathways:
  Natural killer cell mediated cytotoxicity (map04650)

Diseases:
  Williams-Beuren syndrome (H01439)

Genes in model organisms:
  Homo sapiens (human): LAT2
  Mus musculus (house mouse): Lat2
  Rattus norvegicus (rat): Lat2
  Danio rerio (zebrafish): si:dkey-183i3.6

References:
  Whittaker GC et al. Analysis of the linker for activation of T cells and the linker for activation of B cells in natural killer cells reveals a novel signaling cassette, dual usage in  ITAM signaling, and influence on development of the Ly49 repertoire. Blood 112:2869-77 (2008) doi:10.1182/blood-2007-11-121590
  Janssen E et al. LAB: a new membrane-associated adaptor molecule in B cell activation. Nat Immunol 4:117-23 (2003) doi:10.1038/ni882
